Pathway figure: Model of TIP41 regulation of PP2As in the ABA signaling pathway
Paper: TIP41 network analysis and mutant phenotypes predict interactions between the TOR and ABA pathways. Paola Punzo, et al. Plant Signal Behav. 2018;13(12):e1537698. PMC6296354, F3

Caption: Model of TIP41 regulation of PP2As in the ABA signaling pathway. Interaction network between ABA-activated SnRK2-type protein kinases and TOR complex as reported in Wang et al. is shown. In presence of ABA, the activated SnRK2s phosphorylate RAPTOR, a component of the TOR complex, to reduce plant growth by inhibiting TOR activity. The TOR kinase phosphorylates TAP46, a regulator of PP2A, which, based on reported phenotypes, may have an opposite function as TIP41.,, PP2As are composed of three subunits (A, B and C) with a large number of possible dimer or trimer combinations (reported in the figure with different colors) with different cellular functions. TIP41 interacts with and may regulate PP2As affecting different stress responses, based on PP2A subunit combinations. Full arrows indicate established positive (pointed) and negative (barred) protein interactions. Dashed arrows indicate hypothetical regulatory functions.
